Olfr734 (MGI:MGI:3030568)
GO-CAM causal activity model. Organism: Mus musculus.

Annotated activities:
- Or4m1 acts causally upstream of or within sensory perception of smell [PMID 14611657]
- Or4m1 acts causally upstream of or within G protein-coupled receptor signaling pathway [PMID 14611657]
- Or4m1 has olfactory receptor activity [PMID 14611657]
Other statements:
- Or4m1 (located in membrane) [PMID 14611657]